MNXR201883: reaction in the MetaNetX namespace

Reaction: (2R,3S)-piscidate + (E)-sinapoyl-CoA = cimicifugate J + CoA
Mass and charge balanced.

The same reaction in each source database:
- Rhea 73327: (2R,3S)-piscidate + (E)-sinapoyl-CoA = cimicifugate J + CoA
